A biosynthetic gene cluster
Organism: Taxus chinensis (NCBI taxon 29808)
Biosynthetic class: terpene
Locus: CM034154.1, positions 55305455-55566904. Evidence linking the locus to the compound: Heterologous expression; Gene expression correlated with compound production
Annotation: completeness unknown, quality questionable.

Genes, in cluster order
- KI387_028798 (KAH9297116.1): hypothetical protein. predicted role: biosynthetic, additional; domains p450
- KI387_028799 (KAH9297117.1): hypothetical protein. predicted role: biosynthetic, additional; domains p450
- KI387_028800 (KAH9297118.1): hypothetical protein. predicted role: biosynthetic, additional; domains p450
- KI387_028801 (KAH9297119.1): hypothetical protein. predicted role: biosynthetic; domains Terpene_synth, Terpene_synth_C
- KI387_028802 (KAH9297120.1): hypothetical protein. predicted role: biosynthetic; domains Terpene_synth, Terpene_synth_C
- KI387_028803 (KAH9297121.1): hypothetical protein. predicted role: biosynthetic, additional; domains p450

References: PMID 34267359

This cluster makes taxa-4(5),11(12)-diene, taxa-4(20),11(12)-diene (MIBiG BGC0002394).

Compounds
- taxa-4(5),11(12)-diene: SMILES C/C1=C/CC[C@@]2(C)CC/C3=C(C)/CCC(CC12)[C@]3(C)C
- taxa-4(20),11(12)-diene: SMILES C=C1CCC[C@@]2(C)CC/C3=C(C)/CCC(CC12)[C@]3(C)C